Pathway figure: Mechanism for synthetic lethality in BRCA1/2 deficient cancer
Paper: Present Status and Problems on Molecular Targeted Therapy of Cancer. Nagahiro Saijo. Cancer Res Treat. 2012 Mar;44(1):1-10. PMC3322195, F2
Possible Homo sapiens genes, matched automatically to the figure's text: PARP8, TNKS2, PARP9, PARP2, PARP3, BRCA2, BRCA1, PARP10, PARP12, PARP6, TIPARP, PARP15, TNKS, PARP16, PARP1, PARP4, PARP11, PARP14

Caption: Mechanism for synthetic lethality in BRCA1/2 deficient cancer. Poly ADR-ribose polymerase (PARP) inhibition produces tumor-selective synthetic lethaity. When PARP action is inhibited, SS are converted to DSB at replication. In cells with functional HR pathway, the DSB will be repaired. In cells with a dysfunctional HR pathway, as is the case with BRCA 1 and 2, the lesions go unrepaired and cell death ensues [,,]. BRCA, breast cancer susceptibility gene; DSB, double-strand break; HR, homologous recombination; SSB, single-strand break.
